12 reactions in ModelSEED biochemistry, ordered through shared intermediates.

1. rxn24376 | RXN-7683.c | CTP + Phytol <=> H+ + CDP + phytolmonophosphate | EC 2.7.1.-, 2.7.1.182; dG'0 -4.1 +/- 0.8 kcal/mol (eQuilibrator)
2. rxn24429 | RXN-7763.c | phytolmonophosphate + Nucleoside-Triphosphates <=> Phytyl diphosphate + Nucleoside-Diphosphates | EC 2.7.4.-
3. rxn37293 | RXN-7763.c.metaexp.ADP_ATP | ATP + phytolmonophosphate <=> ADP + Phytyl diphosphate | EC 2.7.4.-; dG'0 -0.4 +/- 1.5 kcal/mol (dGPredictor)
4. rxn37294 | RXN-7763.c.metaexp.CDP_CTP | CTP + phytolmonophosphate <=> CDP + Phytyl diphosphate | EC 2.7.4.-; dG'0 -0.1 +/- 1.5 kcal/mol (dGPredictor)
5. rxn37295 | RXN-7763.c.metaexp.DADP_DATP | dATP + phytolmonophosphate <=> dADP + Phytyl diphosphate | EC 2.7.4.-; dG'0 -0.4 +/- 1.5 kcal/mol (dGPredictor)
6. rxn37296 | RXN-7763.c.metaexp.DCDP_DCTP | dCTP + phytolmonophosphate <=> dCDP + Phytyl diphosphate | EC 2.7.4.-; dG'0 -0.1 +/- 1.5 kcal/mol (dGPredictor)
7. rxn37297 | RXN-7763.c.metaexp.DGDP_DGTP | dGTP + phytolmonophosphate <=> dGDP + Phytyl diphosphate | EC 2.7.4.-; dG'0 -0.1 +/- 1.5 kcal/mol (dGPredictor)
8. rxn37298 | RXN-7763.c.metaexp.DUDP_DUTP | dUTP + phytolmonophosphate <=> dUDP + Phytyl diphosphate | EC 2.7.4.-; dG'0 -0.1 +/- 1.5 kcal/mol (dGPredictor)
9. rxn37299 | RXN-7763.c.metaexp.GDP_GTP | GTP + phytolmonophosphate <=> GDP + Phytyl diphosphate | EC 2.7.4.-; dG'0 -0.1 +/- 1.5 kcal/mol (dGPredictor)
10. rxn37300 | RXN-7763.c.metaexp.IDP_ITP | ITP + phytolmonophosphate <=> IDP + Phytyl diphosphate | EC 2.7.4.-; dG'0 -0.1 +/- 1.5 kcal/mol (dGPredictor)
11. rxn37301 | RXN-7763.c.metaexp.TDP_TTP | TTP + phytolmonophosphate <=> dTDP + Phytyl diphosphate | EC 2.7.4.-; dG'0 -0.1 +/- 1.5 kcal/mol (dGPredictor)
12. rxn37302 | RXN-7763.c.metaexp.UDP_UTP | UTP + phytolmonophosphate <=> UDP + Phytyl diphosphate | EC 2.7.4.-; dG'0 -0.1 +/- 1.5 kcal/mol (dGPredictor)

These steps belong to the MetaCyc pathway phytol salvage pathway.
Classes: Diterpenoid Biosynthesis; Terpenoid Biosynthesis; Secondary Metabolite Biosynthesis